MNXR172126: pterin deaminase

Reaction: 2,4-Dihydroxy-6-((D-erythro-1,2,3-trihydroxypropyl)-7,8-dihydropteridine (MNXM1099654) + NH4(+) (MNXM729302) = 7,8-dihydroneopterin (MNXM1371237) + H2O (WATER)
Not balanced or not checked.
Compounds:
- 2,4-Dihydroxy-6-((D-erythro-1,2,3-trihydroxypropyl)-7,8-dihydropteridine (MNXM1099654; sabiorkM:30043)
- NH4(+) (MNXM729302; chebi:28938), H4N, charge 1, SMILES [H][N+]([H])([H])[H]
- 7,8-dihydroneopterin (MNXM1371237; chebi:17001), C9H13N5O4, charge 0, SMILES NC1=NC2=C(N=C([C@H](O)[C@H](O)CO)CN2)C(=O)N1
- H2O (WATER; mnx:WATER), H2O, charge 0, SMILES [H]O[H]
EC numbers: 3.5.4.11 (pterin deaminase)

The same reaction in each source database:
- SABIO-RK 14230: H2O + 7,8-Dihydroneopterin = NH3 + 2,4-Dihydroxy-6-((D-erythro-1,2,3-trihydroxypropyl)-7,8-dihydropteridine
